Organism: Escherichia coli K-12 MG1655
EC: 6.1.1.17
Location: Cytoplasm
General function: Involved in nucleotide binding
Specific function: Catalyzes the attachment of glutamate to tRNA(Glu) in a two-step reaction:glutamate is first activated by ATP to form Glu-AMP and then transferred to the acceptor end of tRNA(Glu)

Reactions:
tRNA(Glu) + L-Glutamate + Adenosine triphosphate <=> L-Glutamyl-tRNA(Glu) + Pyrophosphate + Adenosine monophosphate
L-Glutamic acid + Adenosine triphosphate + Hydrogen ion + tRNA(Glu) + L-Glutamate => Pyrophosphate + Adenosine monophosphate + L-glutamyl-tRNA(Glu)
8 L-Glutamic acid + 8 Hydrogen ion + 8 Adenosine triphosphate + 8 tRNA(Glu) + 8 L-Glutamate => 8 Adenosine monophosphate + 8 Pyrophosphate + 8 L-glutamyl-tRNA(Glu)
Adenosine triphosphate + L-Glutamate + tRNA (Glu) => Adenosine monophosphate + L-Glutamyl-tRNA(Glu) + Pyrophosphate
Adenosine triphosphate + L-Glutamate + tRNA(Glu) => Adenosine monophosphate + Pyrophosphate + L-glutamyl-tRNA(Glu)

Metabolites:
Adenosine monophosphate; Adenosine triphosphate; Hydrogen ion; L-Glutamate; L-Glutamyl-tRNA(Glu); Pyrophosphate

Gene Ontology:
Component: cell part; cytoplasm; intracellular part
Function: adenyl nucleotide binding; adenyl ribonucleotide binding; aminoacyl-tRNA ligase activity; ATP binding; binding; catalytic activity; glutamate-tRNA ligase activity; ligase activity; ligase activity, forming aminoacyl-tRNA and related compounds; ligase activity, forming carbon-oxygen bonds; nucleoside binding; nucleotide binding; purine nucleoside binding
Process: biosynthetic process; cellular macromolecule biosynthetic process; cellular macromolecule metabolic process; glutamyl-tRNA aminoacylation; macromolecule biosynthetic process; macromolecule metabolic process; metabolic process; ncRNA metabolic process; RNA metabolic process; translation; tRNA aminoacylation; tRNA aminoacylation for protein translation; tRNA metabolic process

References:
PMID 14764088, PMID 9278503, PMID 3015933, PMID 2201777, PMID 16738553, PMID 6280993, PMID 6986385, PMID 7797500, PMID 8218204, PMID 9205837

Protein: Glutamyl-tRNA synthetase (gltX, b2400, UniProt P04805); also called Glutamate--tRNA ligase, GluRS